MNXR206757: reaction in the MetaNetX namespace

Reaction: diphosphate (MNXM11) + AMP (MNXM728294) + CoA-20-COOH-LTE4 (MNXM736785) = 5 H(+) (MNXM1) + ATP (MNXM3) + CoA (MNXM727276) + 20-COOH-leukotriene E4 (MNXM734697)
Mass and charge balanced.
Compounds:
- diphosphate (MNXM11; chebi:33019), HO7P2, charge -3, SMILES [H]OP(=O)([O-])OP(=O)([O-])[O-]
- AMP (MNXM728294; chebi:456215), C10H12N5O7P, charge -2, SMILES NC1=NC=NC2=C1N=CN2[C@@H]1O[C@H](COP(=O)([O-])[O-])[C@@H](O)[C@H]1O
- CoA-20-COOH-LTE4 (MNXM736785; hmdb:HMDB0012913), C44H69N8O22P3S2, charge 0, SMILES CC(C)(COP(=O)(O)OP(=O)(O)OCC1OC(N2C=NC3=C2N=CN=C3N)C(O)C1OP(=O)(O)O)C(O)C(=O)NCCC(=O)NCCSC(=O)CCCCC=CCC=CC=CC=CC(SCC(N)C(=O)O)C(O)CCCC(=O)O
- H(+) (MNXM1; mnx:PROTON), H, charge 1, SMILES [H+]
- ATP (MNXM3; chebi:30616), C10H12N5O13P3, charge -4, SMILES NC1=NC=NC2=C1N=CN2[C@@H]1O[C@H](COP(=O)([O-])OP(=O)([O-])OP(=O)([O-])[O-])[C@@H](O)[C@H]1O
- CoA (MNXM727276; chebi:57287), C21H32N7O16P3S, charge -4, SMILES CC(C)(COP(=O)([O-])OP(=O)([O-])OC[C@H]1O[C@@H](N2C=NC3=C2N=CN=C3N)[C@H](O)[C@@H]1OP(=O)([O-])[O-])[C@@H](O)C(=O)NCCC(=O)NCCS
- 20-COOH-leukotriene E4 (MNXM734697; biggM:CE5995), C23H33NO7S, charge -2, SMILES [NH3+][C@H](CS[C@H](/C=C/C=C/C=C\C/C=C\CCCCC(=O)[O-])[C@@H](O)CCCC(=O)[O-])C(=O)[O-]

The same reaction in each source database:
- VMH RE3577X: Coenzyme A + ATP + 20-COOH-leukotriene E4 => AMP + Diphosphate + CoA-20-COOH-LTE4
